MNXR164668: sterol O-acyltransferase

Reaction: (6Z,9Z,12Z)-octadecatrienoyl-CoA + cholesterol = (6Z,9Z,12Z-octadecatrienoyl)-cholesterol + CoA
Mass and charge balanced.
Compounds:
- (6Z,9Z,12Z)-octadecatrienoyl-CoA (MNXM1104071; chebi:57363), C39H60N7O17P3S, charge -4, SMILES CCCCC/C=C\C/C=C\C/C=C\CCCCC(=O)SCCNC(=O)CCNC(=O)[C@H](O)C(C)(C)COP(=O)([O-])OP(=O)([O-])OC[C@H]1O[C@@H](N2C=NC3=C2N=CN=C3N)[C@H](O)[C@@H]1OP(=O)([O-])[O-]
- cholesterol (MNXM726122; chebi:16113), C27H46O, charge 0, SMILES CC(C)CCC[C@@H](C)[C@H]1CC[C@H]2[C@@H]3CC=C4C[C@@H](O)CC[C@]4(C)[C@H]3CC[C@]12C
- (6Z,9Z,12Z-octadecatrienoyl)-cholesterol (MNXM1371348; chebi:88756), C45H74O2, charge 0, SMILES CCCCC/C=C\C/C=C\C/C=C\CCCCC(=O)O[C@H]1CC[C@@]2(C)C(=CC[C@H]3[C@@H]4CC[C@H]([C@H](C)CCCC(C)C)[C@@]4(C)CC[C@@H]32)C1
- CoA (MNXM727276; chebi:57287), C21H32N7O16P3S, charge -4, SMILES CC(C)(COP(=O)([O-])OP(=O)([O-])OC[C@H]1O[C@@H](N2C=NC3=C2N=CN=C3N)[C@H](O)[C@@H]1OP(=O)([O-])[O-])[C@@H](O)C(=O)NCCC(=O)NCCS
EC numbers: 2.3.1.26 (sterol O-acyltransferase)

The same reaction in each source database:
- MetaCyc RXN-20229: gamma-linolenoyl-CoA + cholesterol => cholesteryl gamma-linolenate + coenzyme A
